# oxalyl-CoA:L-2,3-diaminopropanoate N3-oxalyltransferase
KEGG reaction R04211

Equation
Oxalyl-CoA + L-2,3-Diaminopropanoate <=> CoA + 3-(Carboxycarbonylamino)-L-alanine

Compounds
- CoA (C00010, C21H36N7O16P3S)
- Oxalyl-CoA (C00313, C23H36N7O19P3S)
- L-2,3-Diaminopropanoate (C03401, C3H8N2O2)
- 3-(Carboxycarbonylamino)-L-alanine (C04209, C5H8N2O5)

Substrate-product pairs
- CoA / Oxalyl-CoA (RC00004)
- L-2,3-Diaminopropanoate / 3-(Carboxycarbonylamino)-L-alanine (RC00096)

Enzymes
- 2,3-diaminopropionate N-oxalyltransferase (EC 2.3.1.58)

Cross-references
- RHEA: 13468
